Organism: Dictyostelium discoideum (Social amoeba)

Sub-pathway: farnesyl diphosphate from geranyl diphosphate and isopentenyl diphosphate
Step 1 of 1: Probable farnesyl diphosphate synthase DDB_G0268742, gene DDB_G0268742, UniProt Q55EU7, EC 2.5.1.10, 2.5.1.1
  isopentenyl diphosphate + dimethylallyl diphosphate = (2E)-geranyl diphosphate + diphosphate [RHEA:22408]
  isopentenyl diphosphate + (2E)-geranyl diphosphate = (2E,6E)-farnesyl diphosphate + diphosphate [RHEA:19361]
  Cofactors: Mg(2+)
  Regulation: Inhibited by aminobisphosphonate drugs (aBP), such as risedronate and alendronate.
  Location: Cytoplasm
  Function: Key enzyme in isoprenoid biosynthesis which catalyzes the formation of farnesyl diphosphate (FPP), a sterol precursor.
Step 1 of 1: Probable farnesyl diphosphate synthase DDB_G0278823, gene DDB_G0278823, UniProt Q54XP1, EC 2.5.1.10, 2.5.1.1
  isopentenyl diphosphate + dimethylallyl diphosphate = (2E)-geranyl diphosphate + diphosphate [RHEA:22408]
  isopentenyl diphosphate + (2E)-geranyl diphosphate = (2E,6E)-farnesyl diphosphate + diphosphate [RHEA:19361]
  Cofactors: Mg(2+)
  Regulation: Inhibited by aminobisphosphonate drugs (aBP), such as risedronate and alendronate.
  Location: Cytoplasm
  Function: Key enzyme in isoprenoid biosynthesis which catalyzes the formation of farnesyl diphosphate (FPP), a sterol precursor.
Step 1 of 1: Farnesyl diphosphate synthase, gene fps, UniProt Q9NH03, EC 2.5.1.10, 2.5.1.1
  isopentenyl diphosphate + dimethylallyl diphosphate = (2E)-geranyl diphosphate + diphosphate [RHEA:22408]
  isopentenyl diphosphate + (2E)-geranyl diphosphate = (2E,6E)-farnesyl diphosphate + diphosphate [RHEA:19361]
  Cofactors: Mg(2+)
  Regulation: Inhibited by aminobisphosphonate drugs (aBP), such as risedronate and alendronate.
  Location: Cytoplasm
Step 1 of 1: Geranylgeranyl pyrophosphate synthase, gene ggps1, UniProt Q54BK1, EC 2.5.1.-, 2.5.1.1, 2.5.1.29, 2.5.1.10
  isopentenyl diphosphate + dimethylallyl diphosphate = (2E)-geranyl diphosphate + diphosphate [RHEA:22408]
  isopentenyl diphosphate + (2E)-geranyl diphosphate = (2E,6E)-farnesyl diphosphate + diphosphate [RHEA:19361]
  isopentenyl diphosphate + (2E,6E)-farnesyl diphosphate = (2E,6E,10E)-geranylgeranyl diphosphate + diphosphate [RHEA:17653]
  Cofactors: Mg(2+)
  Location: Cytoplasm
  Function: Catalyzes the trans-addition of the three molecules of IPP onto DMAPP to form geranylgeranyl pyrophosphate, an important precursor of carotenoids and geranylated proteins.

Pathway: farnesyl diphosphate biosynthesis (isoprenoid biosynthesis) in Dictyostelium discoideum (Social amoeba).
